brassinolide biosynthesis I (part 1 of 2)

Organism: Arabidopsis thaliana
Source: AraCyc PMN 17

Reaction steps (part 1 of 2):
1. campesterol => campest-4-en-3β-ol (EC 5.3.3.1; RXN-709)
   enzyme: Δ5-3-ketosteroid isomerase, gene not recorded
   enzyme: Δ5-Δ4-isomerase, gene not recorded; evidence: PMID 10398719, 10550629. Note: Enzymes that catalyze the conversion from 3β-hydroxyl-Δ5,6-steroids to 3-oxo-Δ4,5-steroids have been reported in bacteria and mammals. In bacteria, 3β-hydroxysteroid dehydrogenase and Δ5,6-Δ4,5-isomerase exist as two separate proteins. In mammals, however, both enzymatic activities appear to reside within a single Δ5-3βHSD protein (3β-hydroxysteroid dehydrogenase/Δ5-Δ4-isomerase) [PMID 2243100, 1944309, 2050270]. In plants, campest-4-en-3β-ol has been identified as a metabolite of campesterol in det2 mutant plants as well as detected as an endogenous sterol in Arabidopsis and C.roseus [PMID 10398719]. Moreover the same study showed that campest-4-en-3β-ol was readily converted into campest-4-en-3-one. This suggests that, in plants, the conversion of campesterol into campest-4-en-3-one occurs via a first step of isomerization of Δ5,6 to Δ4,5 (Δ5,6-Δ4,5-isomerase) followed by the dehydrogenation of the 3β-hydroxy-Δ5,6 intermediate (3β-hydroxysteroid dehydrogenase). Important note: it has also been postulated that in plants this conversion may also be catalyzed by a single Δ5-3βHSD as is the case in mammals. Several proteins homologous to the mammalian Δ5-3βHSD have been identified in plants [PMID 10550629]. A Δ5-3βHSD from Digitalis lanata was shown to have 3β-hydroxysteroid dehydrogenase activity (studied from the conversion of pregnenolone into isoprogesterone) but maybe lacking the isomerase activity [PMID 10550629]. At the time of this review this enzyme has not been purified.
2. campest-4-en-3β-ol + NAD+ => campest-4-en-3-one + NADH + H+ (EC 1.1.1.357; RXN-710)
   enzyme: 3β-hydroxylsteroid dehydrogenase, gene not recorded; evidence: PMID 15286289
   enzyme: 3β-hydroxysteroid dehydrogenase, gene not recorded; evidence: PMID 10398719, 10550629. Note: Enzymes that catalyze the conversion from 3β-hydroxyl-Δ5,6-steroids to 3-oxo-Δ4,5-steroids have been reported in bacteria and mammals. In bacteria, 3β-hydroxysteroid dehydrogenase and Δ5,6-Δ4,5-isomerase exist as two separate proteins. In mammals, however, both enzymatic activities appear to reside within a single Δ5-3βHSD protein (3β-hydroxysteroid dehydrogenase/Δ5-Δ4-isomerase) [PMID 2243100, 1944309, 2050270]. In plants, campest-4-en-3β-ol has been identified as a metabolite of campesterol in det2 mutant plants as well as detected as an endogenous sterol in Arabidopsis and C.roseus [PMID 10398719]. Moreover the same study showed that campest-4-en-3β-ol was readily converted into campest-4-en-3-one. This suggests that, in plants, the conversion of campesterol into campest-4-en-3-one occurs via a first step of isomerization of Δ5,6 to Δ4,5 (Δ5,6-Δ4,5-isomerase) followed by the dehydrogenation of the 3β-hydroxy-Δ5,6 intermediate (3β-hydroxysteroid dehydrogenase). Important note: it has also been postulated that in plants this conversion may also be catalyzed by a single Δ5-3βHSD as is the case in mammals. Several proteins homologous to the mammalian Δ5-3βHSD have been identified in plants [PMID 10550629]. A Δ5-3βHSD from Digitalis lanata was shown to have 3β-hydroxysteroid dehydrogenase activity (studied from the conversion of pregnenolone into isoprogesterone) but maybe lacking the isomerase activity [PMID 10550629]. At the time of this review no enzyme catalyzing this reaction has been purified.
3. H+ + campest-4-en-3-one + NADPH => (5α)-campestan-3-one + NADP+ (EC 1.3.1.22; RXN-711)
   enzyme: campest-4-en-3-one,NADPH:steroid 5α-reductase, encoded by DET2 (AT2G38050); evidence: PMID 12324600, 10398719. Note: The DET2 [PMID 12324600] enzyme plays a role in brassinosteroid biosynthesis [PMID 10398719].
   enzyme: (24R)-24-methylcholest-4-en-3-one 5α-reductase, encoded by DET2 (AT2G38050); evidence: PMID 12324600, 10398719. Note: The DET2 [PMID 12324600] enzyme plays a role in brassinosteroid biosynthesis [PMID 10398719].
4. (5α)-campestan-3-one + a reduced electron acceptor => campestanol + an oxidized electron acceptor (EC 1.1; RXN-712)
   no enzyme is linked to this step in the database
5. campestanol + dioxygen + a reduced [NADPH-hemoprotein reductase] => 6-deoxocathasterone + H2O + an oxidized [NADPH-hemoprotein reductase] (EC 1.14.14.178; RXN-773)
   enzyme: campestanol 22α-hydroxylase, encoded by CYP90B1 (AT3G50660); evidence: PMID 16460510, 11489171, 11319239, 12350224. Note: In Arabidopsis DWF4 encodes a cytochrome P450 monooxygenases described as a steroid 22α hydroxylase [PMID 11489171]. The phenotype of Arabidopsis dwf4 mutant plants, shown to accumulate 22α-hydroxylated precursors, is rescued by feeding of 22α-hydroxylated brassinosteroids to the mutant plants. Similarly, the ectopic overexpression of the DWF4 cDNA [PMID 11489171] increases the levels of 22α-hydroxylated brassinosteroids. Brassinazole, a triazole-type brassinosteroid biosynthesis inhibitor inducing dwarfism in various plant species, was shown to inhibit hydroxylation of brassinosteroids at position C-22 by binding the DWF4 protein. Key notes on the enzyme: Addition of brassinazole to the E.coli-expressed recombinant DWF4 protein induced a type II absorbance shift of the heme Soret band from 416 to 421 nm, indicating that the triazole group of brassinazole directly coordinates with the heme iron of DWF4. The dissociation constant Kd for brassinazole is 1.05 μM [PMID 11319239]. Similarly, the triazole-type fungicide triadimefon was shown to induce a brassinosteroid-deficient phenotype and to bind the DWF4 protein (Kd=2.5 μM) [PMID 12350224]. In both experiments, the recombinant DWF4 proteins was unable to catalyze the conversion of campesterol to its hydroxylated form. The lack of electron-transport system (NADPH-cytochrome P450 reductase, cytochrome b5, NADH- cytochrome b5 reductase) in E.coli was postulated to be the cause of this observation [PMID 12350224, 11319239]. In a recent report, however, the gene was reported to have been expressed in E. coli from which it was partially purified [PMID 16460510]. The recombinant protein was able to catalyze the hydroxylation of a variety of C27, C28 and C29 sterols: cholesterol (C27) was the best substrate, followed by campesterol (C28), while sitosterol (C29) was a poor substrate [PMID 16460510].
6. 6-deoxocathasterone + dioxygen + a reduced [NADPH-hemoprotein reductase] => 6-deoxoteasterone + H2O + an oxidized [NADPH-hemoprotein reductase] (EC 1.14.14.147; RXN-774)
   enzyme: 3-epi-6-deoxocathasterone 23-monooxygenase, encoded by CYP90D1 (AT3G13730); evidence: PMID 17138693. Note: CYP90C1 and CYP90D1 were found to be brassinosteroid (BR) C-23 hydroxylases involved in BR biosynthesis. They are functional redundant. Double mutants displayed the characteristic BR-deficient dwarf phenotype which was not seen in neither of the single mutants. CYP90C1 and CYP90D1 were expressed in insect cells, respectively. The recombinant proteins in the microsomal fractions were assayed for substrate specificities and enzyme activities. CYP90C1 and 90D1 exhibited similar enzyme kinetics in the in vitro assays. Both enzymes had much higher activities with substrates 3-epi-6-deoxocathasterone, (22S,24R)-22-hydroxy-5alpha-ergostan-3-one, and (22S,24R)-22-hydroxyergost-4-en-3-one. On the other hand, (22S)-22-hydroxycampesterol and 6-deoxocathasterone were poor substrates. Between the two enzymes, CYP90D1 had lower substrate Kms and higher enzyme efficiencies as measured by Kcat/Km.
   enzyme: 3-epi-6-deoxocathasterone 23-monooxygenase, encoded by CYP90C1 (AT4G36380); evidence: PMID 17138693, 15703058. Note: Two Arabidopsis mutant lines (null alleles) rot3-1 and rot3-4 could only be rescued by exogenous application of castasterone or brassinolide. Moreover, these lines accumulate two brassinolide intermediates: typhasterol and 6-deoxotyphasterol [PMID 15703058]. It was therefore postulated that the product of this gene is likely to be involved in the conversion of TY to CS and 6-deoxo-TY to 6-deoxo-CS. CYP90C1 and CYP90D1 were later found to be brassinosteroid (BR) C-23 hydroxylases involved in BR biosynthesis [PMID 17138693]. They are functional redundant. Double mutants displayed the characteristic BR-deficient dwarf phenotype which was not seen in neither of the single mutants. CYP90C1 and CYP90D1 were expressed in insect cells, respectively. The recombinant proteins in the microsomal fractions were assayed for substrate specificities and enzyme activities. CYP90C1 and 90D1 exhibited similar enzyme kinetics in the in vitro assays. Both enzymes had much higher activities with substrates 3-epi-6-deoxocathasterone, (22S,24R)-22-hydroxy-5alpha-ergostan-3-one, and (22S,24R)-22-hydroxyergost-4-en-3-one. On the other hand, (22S)-22-hydroxycampesterol and 6-deoxocathasterone were poor substrates. Between the two enzymes, CYP90D1 had lower substrate Kms and higher enzyme efficiencies as measured by Kcat/Km.
   enzyme: 6-deoxocathasterone hydroxylase, encoded by CYP90A1 (AT5G05690); evidence: PMID 8612270
7. 6-deoxoteasterone + dioxygen + a reduced [NADPH-hemoprotein reductase] => 3-dehydro-6-deoxoteasterone + H2O + an oxidized [NADPH-hemoprotein reductase] (EC 1.14.19.79; RXN-775)
   enzyme: 3beta,22alpha-dihydroxysteroid 3-dehydrogenase, encoded by CYP90A1 (AT5G05690); evidence: PMID 8612270
8. 3-dehydro-6-deoxoteasterone + a reduced electron acceptor => 6-deoxotyphasterol + an oxidized electron acceptor (EC 1.1.99; RXN-776)
   no enzyme is linked to this step in the database
9. 6-deoxotyphasterol + dioxygen + a reduced [NADPH-hemoprotein reductase] => 6-deoxocastasterone + H2O + an oxidized [NADPH-hemoprotein reductase] (EC 1.14.14; RXN-777)
   enzyme: 6-deoxotyphasterol C-23 hydroxylase, encoded by CYP90D1 (AT3G13730); evidence: PMID 17138693. Note: CYP90C1 and CYP90D1 were found to be brassinosteroid (BR) C-23 hydroxylases involved in BR biosynthesis. They are functional redundant. Double mutants displayed the characteristic BR-deficient dwarf phenotype which was not seen in neither of the single mutants. CYP90C1 and CYP90D1 were expressed in insect cells, respectively. The recombinant proteins in the microsomal fractions were assayed for substrate specificities and enzyme activities. CYP90C1 and 90D1 exhibited similar enzyme kinetics in the in vitro assays. Both enzymes had much higher activities with substrates 3-epi-6-deoxocathasterone, (22S,24R)-22-hydroxy-5alpha-ergostan-3-one, and (22S,24R)-22-hydroxyergost-4-en-3-one. On the other hand, (22S)-22-hydroxycampesterol and 6-deoxocathasterone were poor substrates. Between the two enzymes, CYP90D1 had lower substrate Kms and higher enzyme efficiencies as measured by Kcat/Km.
   enzyme: 6-deoxotyphasterol C-23 hydroxylase, encoded by CYP90C1 (AT4G36380); evidence: PMID 17138693, 15703058. Note: Two Arabidopsis mutant lines (null alleles) rot3-1 and rot3-4 could only be rescued by exogenous application of castasterone or brassinolide. Moreover, these lines accumulate two brassinolide intermediates: typhasterol and 6-deoxotyphasterol [PMID 15703058]. It was therefore postulated that the product of this gene is likely to be involved in the conversion of TY to CS and 6-deoxo-TY to 6-deoxo-CS. CYP90C1 and CYP90D1 were later found to be brassinosteroid (BR) C-23 hydroxylases involved in BR biosynthesis [PMID 17138693]. They are functional redundant. Double mutants displayed the characteristic BR-deficient dwarf phenotype which was not seen in neither of the single mutants. CYP90C1 and CYP90D1 were expressed in insect cells, respectively. The recombinant proteins in the microsomal fractions were assayed for substrate specificities and enzyme activities. CYP90C1 and 90D1 exhibited similar enzyme kinetics in the in vitro assays. Both enzymes had much higher activities with substrates 3-epi-6-deoxocathasterone, (22S,24R)-22-hydroxy-5alpha-ergostan-3-one, and (22S,24R)-22-hydroxyergost-4-en-3-one. On the other hand, (22S)-22-hydroxycampesterol and 6-deoxocathasterone were poor substrates. Between the two enzymes, CYP90D1 had lower substrate Kms and higher enzyme efficiencies as measured by Kcat/Km.
10. 6-deoxocastasterone + dioxygen + a reduced [NADPH-hemoprotein reductase] => 6α-hydroxy-6-deoxocastasterone + H2O + an oxidized [NADPH-hemoprotein reductase] (EC 1.14.14; RXN-778)
   enzyme: 6-deoxocastasterone 6-oxidase, encoded by CYP85A2 (AT3G30180); evidence: PMID 12529536, 18685225. Note: CYP85A2 is a multi-functional enzyme. First it was found to be a brassinosteroid C-6 oxidase [PMID 12529536]. Using a yeast transformation system, CYP85A2 was found to catalyze multiple steps in brassinosteroid biosynthesis, specifically C-6 oxidation of 6-deoxoteasterone to teasterone, 3-dehydro-6-deoxoteasterone to 3-dehydroteasterone, 6-deoxotyphasterol to typhasterol, and 6-deoxocastasterone to castasterone. CYP85A2 is a stronger C-6 oxidase than its homolog CYP85A1. In addition to be a brassinosteroid C-6 oxidase, CYP85A2 was shown to be a brassinolide synthase catalyzing the last lactonization step in brassinosteroid biosynthesis [PMID 16024588, 15710611]. In a most recent publication [PMID 18685225], CYP85A2 was found to be able to convert teasterone and typhasterol to 7-ox-teasterone and 7-ox-typhasterol respectively. It indicated that CYP85A2 also catalyzes lactonization reactions of teasterone and typhasterol. Both 7-ox-teasterone and 7-ox-typhasterol were detected in Arabidopsis and were found more active than teasterone and typhasterol on stimulating hypocotyl elongation.
   enzyme: 6-deoxocastasterone C6-oxidase, encoded by CYP85A1 (AT5G38970); evidence: PMID 11402205. Note: The biosynthesis of brassinosteroids is branched two parallel pathways, the early and late C-6 oxidation pathways according to the C-6 oxidation status of the compounds. In Arabidopsis, the C-6 oxidation of many brassinosteroids (but not all) is catalyzed by a steroid-6-oxidase encoded by the AtBR6Ox gene. This protein has characteristics of cytochrome P450 (consensus heme-binding sequence, N-terminal hydrophobic anchor-domain to the endoplasmic reticulum) and is designated CYP85A1 [PMID 11402205]. This steroid -6-oxidase has a broad substrate specificity and, when expressed in yeast, can catalyze the conversion of 6-deoxoteasterone to teasterone, 3-dehydro-6-deoxoteasterone to 3-dehydroteasterone, 6-deoxothyphasterol to typhasterol and 6-deoxocastasterone to castasterone [PMID 11402205]. At the time of this review the enzyme has not been purified.
11. 6α-hydroxy-6-deoxocastasterone + a reduced [NADPH-hemoprotein reductase] + dioxygen => castasterone + an oxidized [NADPH-hemoprotein reductase] + H2O (EC 1.14.19; RXN-779)
   enzyme: castasterone synthase, encoded by CYP85A2 (AT3G30180); evidence: PMID 12529536, 18685225. Note: CYP85A2 is a multi-functional enzyme. First it was found to be a brassinosteroid C-6 oxidase [PMID 12529536]. Using a yeast transformation system, CYP85A2 was found to catalyze multiple steps in brassinosteroid biosynthesis, specifically C-6 oxidation of 6-deoxoteasterone to teasterone, 3-dehydro-6-deoxoteasterone to 3-dehydroteasterone, 6-deoxotyphasterol to typhasterol, and 6-deoxocastasterone to castasterone. CYP85A2 is a stronger C-6 oxidase than its homolog CYP85A1. In addition to be a brassinosteroid C-6 oxidase, CYP85A2 was shown to be a brassinolide synthase catalyzing the last lactonization step in brassinosteroid biosynthesis [PMID 16024588, 15710611]. In a most recent publication [PMID 18685225], CYP85A2 was found to be able to convert teasterone and typhasterol to 7-ox-teasterone and 7-ox-typhasterol respectively. It indicated that CYP85A2 also catalyzes lactonization reactions of teasterone and typhasterol. Both 7-ox-teasterone and 7-ox-typhasterol were detected in Arabidopsis and were found more active than teasterone and typhasterol on stimulating hypocotyl elongation.
   enzyme: 6α-hydroxy-castasterone C6-oxidase, encoded by CYP85A1 (AT5G38970); evidence: PMID 11402205. Note: The biosynthesis of brassinosteroids is branched two parallel pathways, the early and late C-6 oxidation pathways according to the C-6 oxidation status of the compounds. In Arabidopsis, the C-6 oxidation of many brassinosteroids (but not all) is catalyzed by a steroid-6-oxidase encoded by the AtBR6Ox gene. This protein has characteristics of cytochrome P450 (consensus heme-binding sequence, N-terminal hydrophobic anchor-domain to the endoplasmic reticulum) and is designated CYP85A1 [PMID 11402205]. This steroid -6-oxidase has a broad substrate specificity and, when expressed in yeast, can catalyze the conversion of 6-deoxoteasterone to teasterone, 3-dehydro-6-deoxoteasterone to 3-dehydroteasterone, 6-deoxothyphasterol to typhasterol and 6-deoxocastasterone to castasterone [PMID 11402205]. At the time of this review the enzyme has not been purified.
12. 6-deoxotyphasterol + dioxygen + a reduced [NADPH-hemoprotein reductase] => 6-hydroxytyphasterol + H2O + an oxidized [NADPH-hemoprotein reductase] (EC 1.14.14; RXN-4241)
   enzyme: 6-deoxotyphasterol 6-oxidase, encoded by CYP85A2 (AT3G30180); evidence: PMID 12529536, 18685225. Note: CYP85A2 is a multi-functional enzyme. First it was found to be a brassinosteroid C-6 oxidase [PMID 12529536]. Using a yeast transformation system, CYP85A2 was found to catalyze multiple steps in brassinosteroid biosynthesis, specifically C-6 oxidation of 6-deoxoteasterone to teasterone, 3-dehydro-6-deoxoteasterone to 3-dehydroteasterone, 6-deoxotyphasterol to typhasterol, and 6-deoxocastasterone to castasterone. CYP85A2 is a stronger C-6 oxidase than its homolog CYP85A1. In addition to be a brassinosteroid C-6 oxidase, CYP85A2 was shown to be a brassinolide synthase catalyzing the last lactonization step in brassinosteroid biosynthesis [PMID 16024588, 15710611]. In a most recent publication [PMID 18685225], CYP85A2 was found to be able to convert teasterone and typhasterol to 7-ox-teasterone and 7-ox-typhasterol respectively. It indicated that CYP85A2 also catalyzes lactonization reactions of teasterone and typhasterol. Both 7-ox-teasterone and 7-ox-typhasterol were detected in Arabidopsis and were found more active than teasterone and typhasterol on stimulating hypocotyl elongation.
   enzyme: 6-deoxotyphasterol C6-oxidase, encoded by CYP85A1 (AT5G38970); evidence: PMID 11402205. Note: The biosynthesis of brassinosteroids is branched two parallel pathways, the early and late C-6 oxidation pathways according to the C-6 oxidation status of the compounds. In Arabidopsis, the C-6 oxidation of many brassinosteroids (but not all) is catalyzed by a steroid-6-oxidase encoded by the AtBR6Ox gene. This protein has characteristics of cytochrome P450 (consensus heme-binding sequence, N-terminal hydrophobic anchor-domain to the endoplasmic reticulum) and is designated CYP85A1 [PMID 11402205]. This steroid -6-oxidase has a broad substrate specificity and, when expressed in yeast, can catalyze the conversion of 6-deoxoteasterone to teasterone, 3-dehydro-6-deoxoteasterone to 3-dehydroteasterone, 6-deoxothyphasterol to typhasterol and 6-deoxocastasterone to castasterone [PMID 11402205]. At the time of this review the enzyme has not been purified.
   follows step 8
13. 6-hydroxytyphasterol + a reduced [NADPH-hemoprotein reductase] + dioxygen => typhasterol + an oxidized [NADPH-hemoprotein reductase] + H2O (EC 1.14.19; RXN-16171)
   enzyme: 6-hydroxytyphasterol 6-dehydrogenase, encoded by CYP85A2 (AT3G30180); evidence: PMID 12529536, 18685225. Note: CYP85A2 is a multi-functional enzyme. First it was found to be a brassinosteroid C-6 oxidase [PMID 12529536]. Using a yeast transformation system, CYP85A2 was found to catalyze multiple steps in brassinosteroid biosynthesis, specifically C-6 oxidation of 6-deoxoteasterone to teasterone, 3-dehydro-6-deoxoteasterone to 3-dehydroteasterone, 6-deoxotyphasterol to typhasterol, and 6-deoxocastasterone to castasterone. CYP85A2 is a stronger C-6 oxidase than its homolog CYP85A1. In addition to be a brassinosteroid C-6 oxidase, CYP85A2 was shown to be a brassinolide synthase catalyzing the last lactonization step in brassinosteroid biosynthesis [PMID 16024588, 15710611]. In a most recent publication [PMID 18685225], CYP85A2 was found to be able to convert teasterone and typhasterol to 7-ox-teasterone and 7-ox-typhasterol respectively. It indicated that CYP85A2 also catalyzes lactonization reactions of teasterone and typhasterol. Both 7-ox-teasterone and 7-ox-typhasterol were detected in Arabidopsis and were found more active than teasterone and typhasterol on stimulating hypocotyl elongation.
   enzyme: 6-hydroxytyphasterol 6-dehydrogenase, encoded by CYP85A1 (AT5G38970); evidence: PMID 11402205. Note: The biosynthesis of brassinosteroids is branched two parallel pathways, the early and late C-6 oxidation pathways according to the C-6 oxidation status of the compounds. In Arabidopsis, the C-6 oxidation of many brassinosteroids (but not all) is catalyzed by a steroid-6-oxidase encoded by the AtBR6Ox gene. This protein has characteristics of cytochrome P450 (consensus heme-binding sequence, N-terminal hydrophobic anchor-domain to the endoplasmic reticulum) and is designated CYP85A1 [PMID 11402205]. This steroid -6-oxidase has a broad substrate specificity and, when expressed in yeast, can catalyze the conversion of 6-deoxoteasterone to teasterone, 3-dehydro-6-deoxoteasterone to 3-dehydroteasterone, 6-deoxothyphasterol to typhasterol and 6-deoxocastasterone to castasterone [PMID 11402205]. At the time of this review the enzyme has not been purified.

Identifier: PWY-699
Pathway class: Brassinosteroid Biosynthesis
Part of: superpathway of C28 brassinosteroid biosynthesis
References: PMID 11746219, 10982435, 11268216, 9865154, 14502988, 17138693, 15012241, 12376657, 30363110

Summary:
Supporting evidence for this pathway in Arabidopsis thaliana col: This pathway is on the list of Accept-If-Predicted Pathways (AIPP) generated for the COMET project, which includes pathways that are present widely throughout the plant kingdom. The AIPP list contains pathways that are automatically accepted if they are predicted for any plant species database. However, AIPP pathways are not automatically imported into databases if they are not predicted by the Pathologic program. Summary from MetaCyc: Brassinosteroids are steroidal hormones that regulate the growth and development of plants. Brassinosteroids are C27, C28 and C29 steroids depending on their C-24 alkyl substituents. More than 50 free, naturally occurring brassinosteroids have been identified in plants, of which brassinolide (BL) is the most biologically active C28, and together with its C28 congeners, is distributed widely in the plant kingdom [PMID 15012241]. The biosynthesis pathway of brassinolide was initially elucidated using cultured Catharanthus roseus cells. Extensive metabolic studies suggested parallel-branched brassinolide pathways, namely the early and late C-6 oxidation pathways [PMID 14502988]. It has proposed that the late C-6 oxidation pathway plays a predominant role in the light, whereas the early C-6 oxidation pathway is dominant in the dark [PMID 10982435]. Recent studies suggest that there is a crosstalk between these parallel pathways, implying that they are not totally autonomous. The operation of an early C-22 oxidation branch of the brassinosteroid biosynthetic pathway has also been demonstrated (see brassinolide biosynthesis II) [PMID 12376657]. Thus, brassinosteroid biosynthesis pathways are highly networked. The identification of Arabidopsis mutants defective in enzymes of the various branches of the brassinosteroids biosynthesis pathway has been instrumental in the elucidation of the many steps of the biosynthesis of those compounds. Those mutants often display a dwarf phenotype. Although the current evidence indicates that both the early and late C-6 oxidation pathways are common in the plant kingdom, as seen in plants such as rice, pea and zinnia [PMID 11161013, 12223591, 12445121], it appears that in tomato and tobacco the late C-6 oxidation pathway is predominant as endogenous brassinosteroids of these species comprise only members of this branch [PMID 11551544, 10631252, 9990098]. A putative brassinosteroid receptor has been described: BRI1 [PMID 11268216]. As of 2021, several reactions steps (the C-6 oxidation step of campestanol, C-2 hydroxylation, and the oxidation/reduction of oxygen functionality at C-3) remain unelucidated [PMID 30363110].
